A biochemical reaction

Equation
trans-o-Hydroxybenzylidenepyruvate <=> 2-Hydroxychromene-2-carboxylate

Compounds
* trans-o-Hydroxybenzylidenepyruvate (C06203, C10H8O4)
* 2-Hydroxychromene-2-carboxylate (C06204, C10H8O4)

Substrate-product pairs
* trans-o-Hydroxybenzylidenepyruvate / 2-Hydroxychromene-2-carboxylate (RC03084)

Pathways
* Naphthalene degradation (map00626)
* Metabolic pathways (map01100)
* Microbial metabolism in diverse environments (map01120)
* Degradation of aromatic compounds (map01220)

Modules
* Naphthalene degradation, naphthalene => salicylate (M00534)

This reaction is 2-hydroxy-2H-chromene-2-carboxylate---(3E)-4-(2-hydroxyphenyl)-2-oxobut-3-enoate isomerase.
KEGG reaction R05137

Enzymes
* 2-hydroxychromene-2-carboxylate isomerase (EC 5.99.1.4)

Orthologs
* 2-hydroxychromene-2-carboxylate isomerase (nahD, K14584)

Cross-references
* RHEA: 27404
